myxol-2' fucoside biosynthesis

Organisms with evidence: Rubrivivax gelatinosus, Picosynechococcus sp. PCC 7002
Source: MetaCyc
The source copy stores no step order; order and directions below are inferred from shared metabolites.

Identifier: PWY-6279
Pathway class: C40 Carotenoid Biosynthesis
Expected taxonomic range: Cyanobacteriota

Steps:
1. all-trans-lycopene + H2O => rhodopin (EC 4.2.1.131; RXN-10643)
   enzyme: all-trans-lycopene hydratase [Rubrivivax gelatinosus], encoded by crtC (P95619)
   enzyme: lycopene-1',2'-hydratase [Synechococcus sp. PCC 7002], encoded by cruF (B1XHV0)
2. rhodopin => 1'-hydroxy-γ-carotene (EC 5.5.1.19; RXN-10644)
   enzyme: 1-hydroxylycopene β-cyclase [Synechococcus sp. PCC 7002], encoded by cruA (A5A545)
3. 1'-hydroxy-γ-carotene + an oxidized unknown electron carrier => myxocoxanthin + a reduced unknown electron carrier (EC 1.3.99.-; RXN-16059)
   no enzyme is linked to this step in the database
4. myxocoxanthin + oxygen + a reduced unknown electron carrier => plectaniaxanthin + an oxidized unknown electron carrier + H2O (EC 1.14.99.-; RXN-10645)
   no enzyme is linked to this step in the database
5. plectaniaxanthin + oxygen + 2 reduced ferredoxin [iron-sulfur] cluster + 2 H+ => myxol + H2O + 2 oxidized ferredoxin [iron-sulfur] cluster (EC 1.14.15.-; RXN-10646)
   enzyme: plectaniaxanthin hydroxylase [Synechococcus sp. PCC 7002], encoded by crtR (B1XIX7)
6. GDP-β-L-fucose + myxol => myxol-2' fucoside + GDP + H+ (EC 2.4.1.-; RXN-10647)
   enzyme: myxol:fucose 2'-O-fucosyl transferase [Synechococcus sp. PCC 7002], encoded by cruG (B1XHU9)

Genes (5): crtC, cruF, cruA, crtR, cruG
